L-Erythrulose (cpd01395) in ModelSEED biochemistry

formula C4H8O4, charge 0, mass 120.0; SMILES O=C(CO)[C@@H](O)CO; InChIKey UQPHVQVXLPRNCX-VKHMYHEASA-N

Synonyms: (3S)-1,3,4-trihydroxybutan-2-one; 1,3,4-trihydroxy-2-butanone; 2-Butanone, 1,3,4-trihydroxy-; L-glycero-Tetrulose; L-glycero-tetrulose

KEGG C02045; MetaCyc ERYTHRULOSE; ChEBI 27913

Formed in:
- H2O [inside] + ATP [inside] + L-Erythrulose [outside] => ADP [inside] + Phosphate [inside] + H+ [inside] + L-Erythrulose [inside] (rxn18454, EC 3.6.3.17)
- L-Erythrulose [outside] <=> L-Erythrulose [inside] (rxn29467)
- H+ [outside] + L-Erythrulose [outside] <=> H+ [inside] + L-Erythrulose [inside] (rxn29639)
- NAD + L-threitol <=> NADH + H+ + L-Erythrulose (rxn41169, EC 1.1.1.M29)
- H+ + 3-oxoisoapionate => CO2 + L-Erythrulose (rxn54209)
Consumed in:
- ATP + L-Erythrulose <=> ADP + H+ + Erythrulose 1-phosphate (rxn40897, EC 2.7.1.209)